A biochemical reaction

[Equation]
n Hydrogen sulfide + n Quinone <=> Polysulfide + n Hydroquinone

[Compounds]
- Hydrogen sulfide (C00283, H2S)
- Quinone (C15602)
- Hydroquinone (C15603)
- Polysulfide (C19692, H2Sn)

[Substrate-product pairs]
- Hydrogen sulfide / Polysulfide (RC03155)

[Pathways]
- Sulfur metabolism (map00920)
- Microbial metabolism in diverse environments (map01120)

This reaction is sulfide:quinone oxidoreductase.
KEGG reaction R10152

[Enzymes]
- bacterial sulfide:quinone reductase (EC 1.8.5.4)

[Orthologs]
- sulfide:quinone oxidoreductase (sqr, K17218)
